A human gene variant entry

[Variations]
  mutations; OmimVar: 609769

[Networks]
  Cornified envelope formation (nt06545)

[Diseases]
  Autosomal recessive congenital ichthyosis (H00734)

Name of this variant: SDR9C7 mutation
KEGG variant 121214v1, Homo sapiens
Type: Loss of function
Gene: SDR9C7  short-chain dehydrogenase/reductase family 9C member 7

[References]
  Shigehara Y et al. Mutations in SDR9C7 gene encoding an enzyme for vitamin A metabolism underlie autosomal recessive congenital ichthyosis. Hum Mol Genet 25:4484-4493 (2016) PMID:28173123
